UMP biosynthesis via de novo pathway in Mucor circinelloides f. lusitanicus (Mucor racemosus var. lusitanicus)

Class: Pyrimidine metabolism

Sub-pathway: UMP from orotate
Step 2 of 2: Orotidine 5'-phosphate decarboxylase, gene pyrG, UniProt P32431, EC 4.1.1.23
  orotidine 5'-phosphate + H(+) = UMP + CO2 [RHEA:11596]
